Text mining of the figure suggests these Homo sapiens genes: TLR2, TLR3, TLR7, MYD88, IRF5, TRAF3, TANK, TBK1, IRF3, IRF7, IL6, TLR9

Caption: Elicitation of innate immune response in EBV infection. EBV dUTPase and GP350 act as ligands for TLR2. EBV EBERs can mount innate immune responses via both TLR3 and RIG-I signaling pathways. Infection of EBV also activates TLR9 signaling leading to IFNα production in pDCs. In latency, EBV manipulates the TLR7/IRF5 signaling pathway, which promotes cell proliferation. EBV products are indicated in red fonts.
Paper: Innate immune modulation in EBV infection. Shunbin Ning. Herpesviridae. 2011;2:1-1. PMC3063194, F1
Pathway figure: Elicitation of innate immune response in EBV infection
